MLST8: innate immunity interactions
Curated in InnateDB. Organism: Homo sapiens.

Complex of 3 interactors (physical association). coimmunoprecipitation, kidney cell line, PMID 15268862; coimmunoprecipitation, fibroblast, lung cell line, PMID 18614546
Complex of 3 interactors (physical association). coimmunoprecipitation, kidney cell line, PMID 15268862; coimmunoprecipitation, kidney cell line, PMID 17277771
Complex of 4 interactors (physical association). coimmunoprecipitation, fibroblast, lung cell line, PMID 18614546
Complex of 4 interactors (physical association). coimmunoprecipitation, kidney cell line, PMID 17277771
Complex of 5 interactors (physical association). coimmunoprecipitation, kidney cell line, PMID 17461779
MLST8 interacts with CHUK (physical association). anti tag coimmunoprecipitation, epithelial cell, embryonic kidney cell line, PMID 18755269
MLST8 interacts with FKBP8 (physical association). coimmunoprecipitation, kidney cell line, PMID 17991864; affinity chromatography technology, PMID 17991864
MLST8 interacts with IKBKB (physical association). coimmunoprecipitation, epithelial cell, embryonic kidney cell line, PMID 18755269
MLST8 interacts with Ikbkb (physical association). two hybrid, PMID 18755269
MLST8 interacts with MAPKAP1 (physical association). anti tag coimmunoprecipitation, kidney cell line, PMID 16919458
MLST8 interacts with MTOR (physical association). anti bait coimmunoprecipitation, epithelial cell, cervical cancer cell line, PMID 18030348; coimmunoprecipitation, kidney cell line, PMID 17277771; anti tag coimmunoprecipitation, kidney cell line, PMID 16919458; coimmunoprecipitation, kidney cell line, PMID 12718876; anti tag coimmunoprecipitation, kidney cell line, PMID 12718876; coimmunoprecipitation, kidney cell line, PMID 15066126; affinity chromatography technology, PMID 20427287; affinity chromatography technology, PMID 20562859; affinity chromatography technology, PMID 12719976; affinity chromatography technology, PMID 16183647; affinity chromatography technology, PMID 15066126; affinity chromatography technology, PMID 15459249; affinity chromatography technology, PMID 16798736; affinity chromatography technology, PMID 12718876; affinity chromatography technology, PMID 22258093; affinity chromatography technology, PMID 18505677; affinity chromatography technology, PMID 19446321; affinity chromatography technology, PMID 21321085; affinity chromatography technology, PMID 18030348
MLST8 interacts with PRR5 (physical association). anti tag coimmunoprecipitation, kidney cell line, PMID 17461779; coimmunoprecipitation, kidney cell line, PMID 17461779; affinity chromatography technology, PMID 17461779
MLST8 interacts with PRR5L (physical association). anti tag coimmunoprecipitation, kidney cell line, PMID 17461779
MLST8 interacts with RHEB (physical association). anti tag coimmunoprecipitation, kidney cell line, PMID 15878852; pull down, kidney cell line, PMID 17470430; pull down, kidney cell line, PMID 15854902
MLST8 interacts with RICTOR (physical association). coimmunoprecipitation, kidney cell line, PMID 17461779; anti tag coimmunoprecipitation, kidney cell line, PMID 17461779; anti tag coimmunoprecipitation, kidney cell line, PMID 17599906; anti bait coimmunoprecipitation, epithelial cell, cervical cancer cell line, PMID 18030348; coimmunoprecipitation, kidney cell line, PMID 18925875; anti tag coimmunoprecipitation, kidney cell line, PMID 16919458; two hybrid, PMID 18505677; affinity chromatography technology, PMID 17461779; affinity chromatography technology, PMID 17565979
MLST8 interacts with RPTOR (physical association). anti tag coimmunoprecipitation, kidney cell line, PMID 12408816; anti bait coimmunoprecipitation, epithelial cell, cervical cancer cell line, PMID 18030348; anti tag coimmunoprecipitation, kidney cell line, PMID 16919458; anti tag coimmunoprecipitation, kidney cell line, PMID 12718876; affinity chromatography technology, PMID 20562859; affinity chromatography technology, PMID 20169205; affinity chromatography technology, PMID 16798736; affinity chromatography technology, PMID 17565979; affinity chromatography technology, PMID 21321085; affinity chromatography technology, PMID 24403073
MLST8 interacts with TSC1 (physical association). anti tag coimmunoprecipitation, kidney cell line, PMID 18411301
SUZ12 interacts with MLST8 (physical association). anti bait coimmunoprecipitation, epithelial cell, prostate gland, PMID 24457600; affinity chromatography technology, PMID 24457600
TSC2 interacts with MLST8 (physical association). anti tag coimmunoprecipitation, kidney cell line, PMID 18411301